Organism: Thermoanaerobacterales
Source: RegPrecise 3
Regulator type: Transcription factor
Regulation mode: repressor
Genomes: Thermoanaerobacter ethanolicus X514 (3 genes); Thermoanaerobacter italicus Ab9 (3 genes); Carboxydothermus hydrogenoformans Z-2901 (3 genes); Thermoanaerobacter tengcongensis MB4 (3 genes); Caldicellulosiruptor saccharolyticus DSM 8903 (1 genes); Anaerocellum thermophilum DSM 6725 (1 genes)
Most common sites: ATACTAAATATTGGGT, ACACTATATTTTGTAG, ACACAATATATAGTGG, CCACAATAAAATGTAT, ACACAAAATATTGTGG, ACACAATAAAATGTAT

Regulated gene orthologs, most conserved first:
- nrdD (Ribonucleotide reductase of class III (anaerobic), large subunit (EC 1.17.4.2)): 6 of 6 genomes (Teth514_1144, Thit_1661, CHY_2051, TTE1850, Csac_0774, Athe_0548)
- nrdJ (Ribonucleotide reductase of class II (coenzyme B12-dependent) (EC 1.17.4.1) @ intein-containing): 3 of 6 genomes (Teth514_0821, Thit_2029, TTE2336)
- nrdG2 (Ribonucleotide reductase of class III (anaerobic), activating protein (EC 1.97.1.4)): 3 of 6 genomes (Teth514_1145, Thit_1660, TTE1849)
- nrdR (Ribonucleotide reductase transcriptional regulator NrdR): 1 of 6 genomes (CHY_2052)
- nrdG (Ribonucleotide reductase of class III (anaerobic), activating protein (EC 1.97.1.4)): 1 of 6 genomes (CHY_2050)

Regulog: NrdR - Thermoanaerobacterales
Biological process: Deoxyribonucleotide biosynthesis
Effector: Deoxyribonucleotides
Regulator family: NrdR
